Pathway: dUMP biosynthesis
Organism: Leptospira borgpetersenii serovar Hardjo-bovis (strain JB197)

Class: Pyrimidine metabolism

Sub-pathway: dUMP from dCTP
Step 1 of 1: dCTP deaminase, dUMP-forming, gene dcd (LBJ_0062), UniProt Q04WA6, EC 3.5.4.30
  dCTP + 2 H2O = dUMP + NH4(+) + diphosphate [RHEA:19205]
  Function: Bifunctional enzyme that catalyzes both the deamination of dCTP to dUTP and the hydrolysis of dUTP to dUMP without releasing the toxic dUTP intermediate.
  Evidence for the pathway: by sequence model

Sub-pathway: dUMP from dCTP (dUTP route)
Step 2 of 2: Deoxyuridine 5'-triphosphate nucleotidohydrolase, gene dut (LBJ_2235), UniProt Q04QV4, EC 3.6.1.23
  dUTP + H2O = dUMP + diphosphate + H(+) [RHEA:10248]
  Cofactors: Mg(2+)
  Evidence for the pathway: by sequence model
